Compound: 4-Oxocyclohexanecarboxylate
KEGG compound C03767
Also called: 4-Oxocyclohexane-1-carboxylate

Properties
Formula: C7H10O3
Exact mass: 142.0630
Mol weight: 142.15

Reactions
trans-4-Hydroxycyclohexanecarboxylate + NAD+ <=> 4-Oxocyclohexanecarboxylate + NADH + H+ (R04307, EC 1.1.1.226)
cis-4-Hydroxycyclohexane-1-carboxylate + NAD+ <=> 4-Oxocyclohexanecarboxylate + NADH + H+ (R13283, EC 1.1.1.438)
4-Oxocyclohexanecarboxylate + Oxygen <=> 4-Oxocyclohex-2-ene-1-carboxylate + Hydrogen peroxide (R13285, EC 1.17.3.5)

Pathways
Benzoate degradation (map00362)
Microbial metabolism in diverse environments (map01120)

Cross-references
PubChem: 6523
ChEBI: 15777 1921
NIKKAJI: J2.748.202C
